Caption: Uptake and metabolism model of α-(1,6)-galactoside/glucoside by B. animalis subsp. lactis and the other bifidobacteria possessing a similar system (see ). BlG16BP (Balac_1599), which is anchored to the extracellular side of the cell membrane by a lipid anchor, captures α-(1,6)-galacto-oligosaccharides (RFO) and α-(1,6)-gluco-oligosaccharides (IMO), which are translocated to the cytoplasm by the ABC transport system (Balac_1598, Balac_1597, and Balac_1610). The α-galactosidase (Balac_1601) and the α-(1,6)-glucosidase are responsible for the degradation of α-(1,6)-galactosides and α-(1,6)-glucosides, respectively, based on transcriptional data () and homology to characterized counterparts. α-(1,4)-Glucosidases and sucrose phosphorylases are possible candidates for the degradation of the maltose moiety of panose and the sucrose moiety of raffinose, respectively, into glucose and galactose, which is converted into glucose 1-phosphate via the Lelior pathway before entering the bifid shunt. Leloir refers to the Leloir pathway a metabolic pathway for catabolism of galactose.
Paper: An ATP Binding Cassette Transporter Mediates the Uptake of α-(1,6)-Linked Dietary Oligosaccharides in Bifidobacterium and Correlates with Competitive Growth on These Substrates. Morten Ejby, et al. J Biol Chem. 2016 Sep 16;291(38):20220-20231. PMC5025704, F9
Pathway figure: Uptake and metabolism model of Alpha-(1,6)-galactoside/glucoside by B
